NADK2 (Homo sapiens): relations recorded in Comparative Toxicogenomics Database
Pathway Commons computed the links between genes from records about chemicals. Many just mean that two genes share a chemical or a treatment in the cited papers.

NADK2 has its expression controlled by NOG [PMID 27188386].
NADK2 is affected by (-)-epigallocatechin 3-gallate [PMID 22079256]; 17beta-estradiol [PMID 19167446]; 2,3,7,8-tetrachlorodibenzodioxine [PMID 20106945, 21215274, 21632981, 21724226, 29704546, 32109520]; 4,4'-sulfonyldiphenol [PMID 34186270]; Arsenic [PMID 25304211]; Bisphenol B [PMID 34186270]; CH-223191 [PMID 29704546]; Resveratrol [PMID 19167446, 23557933]; acrolein [PMID 32699268]; aflatoxin B1 [PMID 27153756]; all-trans-retinoic acid [PMID 33167477]; alpha-pinene [PMID 32699268]; aristolochic acid A [PMID 33212167]; benzo[a]pyrene [PMID 21632981, 27901495]; benzo[a]pyrene diol epoxide I [PMID 20018196]; bisphenol A [PMID 31601247]; bisphenol F [PMID 34186270]; bortezomib [PMID 20977926]; caffeine [PMID 35688186]; copper(II) sulfate [PMID 19549813]; coumestrol [PMID 19167446]; cyclosporin A [PMID 25562108]; dicrotophos [PMID 28302478]; dorsomorphin [PMID 27188386]; entinostat [PMID 26272509, 27188386].
NADK2 is affected by ethyl methanesulfonate [PMID 23649840]; formaldehyde [PMID 23649840]; fulvestrant [PMID 31601247]; ivermectin [PMID 32959892]; lead(0) [PMID 28903495]; methyl methanesulfonate [PMID 23649840]; methylmercury chloride [PMID 28001369]; ozone [PMID 32699268]; p-chloromercuribenzoic acid [PMID 26272509, 27188386]; paracetamol [PMID 25704631]; perfluorooctane-1-sulfonic acid [PMID 27153767]; potassium chromate [PMID 22079256]; quercetin [PMID 21632981]; sunitinib [PMID 31533062]; trichostatin A [PMID 26272509, 27188386]; uranium atom [PMID 15672453]; urethane [PMID 28818685]; valproic acid [PMID 23179753, 26272509, 27188386, 29154799]; volatile organic compound [PMID 32699268].